MNXR174872: ATP phosphohydrolase (disaccharide-importing)

Reaction: H(+) (MNXM1) [side 1] + ADP (MNXM40333) [side 1] + beta-D-glucosyl-(1->4)-beta-D-mannose (MNXM738880) [side 1] + phosphate (MNXM9) [side 1] = ATP (MNXM3) [side 1] + beta-D-glucosyl-(1->4)-beta-D-mannose (MNXM738880) [side 2] + H2O (WATER) [side 1]
Mass and charge balanced. Transport between compartments.
EC numbers: 3.6.3.18 (Transferred entry: 7.5.2.2)

The same reaction in each source database:
- ModelSEED rxn18553 (ATP phosphohydrolase (disaccharide-importing); 3.6.3.18-RXN.ce.metaexp.CPD-221_CPD-221; oligosaccharide-transporting ATPase): H2O [inside] + ATP [inside] + D-Glucosyl-D-mannose [outside] = ADP [inside] + Phosphate [inside] + H+ [inside] + D-Glucosyl-D-mannose [inside]
